# IRE1a-XBP1 signaling pathway
KEGG network element N01011, Homo sapiens
Type: Reference

[Definition]
ERN1 -> XBP1 => DDIT3

[Steps]
Step 1: ERN1 activates XBP1.
Step 2: XBP1 induces expression of DDIT3.

[Genes]
- ERN1; endoplasmic reticulum to nucleus signaling 1 (GeneID 2081)
- XBP1; X-box binding protein 1 (GeneID 7494)
- DDIT3; DNA damage inducible transcript 3 (GeneID 1649)

[Network maps]
- Unfolded protein response (nt06534)
- Alzheimer disease (nt06460)
- Parkinson disease (nt06463)
- Amyotrophic lateral sclerosis (nt06464)
- Pathways of neurodegeneration (nt06466)

[Pathways]
- Protein processing in endoplasmic reticulum (hsa04141)

[References]
- Walter P and Ron D. The unfolded protein response: from stress pathway to homeostatic regulation. Science 334:1081-6 (2011) doi:10.1126/science.1209038
- Kim I et al. Cell death and endoplasmic reticulum stress: disease relevance and therapeutic opportunities. Nat Rev Drug Discov 7:1013-30 (2008) doi:10.1038/nrd2755
- Deldicque L. Endoplasmic reticulum stress in human skeletal muscle: any contribution to sarcopenia? Front Physiol 4:236 (2013) doi:10.3389/fphys.2013.00236
- Basseri S and Austin RC. Endoplasmic reticulum stress and lipid metabolism: mechanisms and therapeutic potential. Biochem Res Int 2012:841362 (2012) doi:10.1155/2012/841362
